References for The Transmembrane Protein 168 (TMEM168) Family (TC 8.A.171)
============================================================

Nguyen, L.K.C., A. Shimizu, J.E.C. Soh, M. Komeno, A. Sato, and H. Ogita. (2021). Transmembrane protein 168 mutation reduces cardiomyocyte cell surface expression of Nav1.5 through αB-crystallin intracellular dynamics. J Biochem. [Epub: Ahead of Print]